adenosine deaminase
EC 3.5.4.4
Class: Hydrolases > Acting on carbon-nitrogen bonds, other than peptide bonds > In cyclic amidines
Systematic name: adenosine aminohydrolase
Also called: deoxyadenosine deaminase

Reaction:
(1) adenosine + H2O = inosine + NH3
(2) 2'-deoxyadenosine + H2O = 2'-deoxyinosine + NH3

Reactions in KEGG:
Adenosine + H2O <=> Inosine + Ammonia (R01560)
Deoxyadenosine + H2O <=> Deoxyinosine + Ammonia (R02556)

Substrates:
adenosine; H2O; 2'-deoxyadenosine

Products:
inosine; NH3; 2'-deoxyinosine

Pathways:
Purine metabolism (map00230)
Metabolic pathways (map01100)

Comment:
The enzyme, found in a wide variety of microorganisms, plants, invertebrates, and animals, plays a role in purine metabolism.

Orthologs:
adenosine deaminase (add, ADA, K01488): human ADA; E. coli add
purine-nucleoside/S-methyl-5'-thioadenosine phosphorylase / adenosine deaminase (LACC1, yfiH, K05810): human LACC1; E. coli yfiH
adenosine deaminase CECR1 (CECR1, ADA2, K19572): human ADA2

History:
EC 3.5.4.4 created 1961

References:
KAPLAN NO et al. Enzymatic deamination of adenosine derivatives. J Biol Chem 194:579-91 (1952) PMID:14927650
POWELL JF and HUNTER JR. Adenosine deaminase and ribosidase in spores of Bacillus cereus. Biochem J 62:381-7 (1956) PMID:13303984
Singh LS and Sharma R. Purification and characterization of intestinal adenosine deaminase from mice. Mol Cell Biochem 204:127-34 (2000) PMID:10718633
Cristalli G et al. Adenosine deaminase: functional implications and different classes of inhibitors. PMID:11223861
